azo rubin S
Caenorhabditis elegans, Comparative Toxicogenomics Database, MeSH C006671

Effects on cell and tissue processes:
- azo rubin S affects detection of oxidative stress (PMID 37254351)
- [azo rubin S affects detection of oxidative stress] which results in increased abundance of Reactive Oxygen Species (PMID 37254351)
- [azo rubin S affects detection of oxidative stress] which results in increased abundance of Superoxides (PMID 37254351)
- azo rubin S affects determination of adult lifespan (PMID 37254351)
- azo rubin S affects pigment accumulation in tissues (PMID 37254351)
- [azo rubin S affects pigment accumulation in tissues] which results in increased abundance of Lipofuscin (PMID 37254351)
